Relations of Homo sapiens MED16 in Comparative Toxicogenomics Database, through Pathway Commons
This database curates links between chemicals and genes. Its gene-to-gene pairs are inferred by rule, often only because both genes are linked to the same chemical, so the cited papers may not show a direct effect.

MED16 is affected by 2,3,7,8-tetrachlorodibenzodioxine [PMID 19684285]; 2-methylcholine [PMID 21179406]; 4-hydroxyphenyl retinamide [PMID 16570282, 28973697]; Arsenic [PMID 25304211]; CGP 52608 [PMID 28238834]; Delta(9)-tetrahydrocannabinol [PMID 29691375]; Mercury [PMID 16823088]; acrylamide [PMID 32763439]; bisphenol A [PMID 31601247]; copper(II) sulfate [PMID 19549813]; dicrotophos [PMID 28302478]; hydrogen peroxide [PMID 18951874]; ivermectin [PMID 32959892]; ozone [PMID 35430440]; sodium arsenite [PMID 34032870]; tert-butyl hydroperoxide [PMID 15336504]; theophylline [PMID 18951874]; thimerosal [PMID 27188386]; valproic acid [PMID 28001369, 29154799]; vorinostat [PMID 27188386].
MED16 is in a complex with RORA.